References for The NhaC Na+:H+ Antiporter (NhaC) Family (TC 2.A.35)
============================================================

Ito, M., A.A. Guffanti, J. Zemsky, D.M. Ivey, and T.A. Krulwich. (1997). Role of the nhaC-encoded Na+/H+ antiporter of alkaliphilic Bacillus firmus OF4. J. Bacteriol. 179: 3851-3857.
Ivey, D.M., A.A. Guffanti, J.S. Bossewitch, E. Padan, and T.A. Krulwich. (1991). Molecular cloning and sequencing of a gene from alkaliphilic Bacillus firmus OF4 that functionally complements an Escherichia coli strain carrying a deletion in the nhaA Na+/H+ antiporter gene. J. Biol. Chem. 266: 23484-23489.
Liew, C.W., R.M. Illias, N.M. Mahadi, and N. Najimudin. (2007). Expression of the Na+/H+ antiporter gene (g1-nhaC) of alkaliphilic Bacillus sp. G1 in Escherichia coli. FEMS Microbiol Lett. 276(1):114-122.
Panina, E.M., A.G. Vitreschak, A.A. Mironov, and M.S. Gelfand. (2003). Regulation of biosynthesis and transport of aromatic amino acids in low-GC Gram-positive bacteria. FEMS Microbiol. Lett. 222: 211-220.
Ravcheev, D.A., A.A. Best, N. Tintle, M. Dejongh, A.L. Osterman, P.S. Novichkov, and D.A. Rodionov. (2011). Inference of the transcriptional regulatory network in Staphylococcus aureus by integration of experimental and genomics-based evidence. J. Bacteriol. 193: 3228-3240.
Rodionov, D.A., A.G. Vitreschak, A.A. Mironov, and M.S. Gelfand. (2003). Regulation of lysine biosynthesis and transport genes in bacteria: yet another RNA riboswitch? Nucleic Acids Res 31: 6748-6757.
Rodionov, D.A., A.G. Vitreschak, A.A. Mironov, and M.S. Gelfand. (2004). Comparative genomics of the methionine metabolism in Gram-positive bacteria: a variety of regulatory systems. Nucleic Acids Res 32: 3340-3353.
Rodionov, D.A., P. Hebbeln, A. Eudes, J. ter Beek, I.A. Rodionova, G.B. Erkens, D.J. Slotboom, M.S. Gelfand, A.L. Osterman, A.D. Hanson, and T. Eitinger. (2009). A novel class of modular transporters for vitamins in prokaryotes. J. Bacteriol. 191: 42-51.
Rodionov, D.A., P.S. Novichkov, E.D. Stavrovskaya, I.A. Rodionova, X. Li, M.D. Kazanov, D.A. Ravcheev, A.V. Gerasimova, A.E. Kazakov, G.Y. Kovaleva, E.A. Permina, O.N. Laikova, R. Overbeek, M.F. Romine, J.K. Fredrickson, A.P. Arkin, I. Dubchak, A.L. Osterman, and M.S. Gelfand. (2011). Comparative genomic reconstruction of transcriptional networks controlling central metabolism in the Shewanella genus. BMC Genomics 12Suppl1: S3.
Wei, Y., A.A. Guffanti, M. Ito, and T.A. Krulwich. (2000). Bacillus subtilis YqkI is a novel malic/Na+-lactate antiporter that enhances growth on malate at low protonmotive force. J. Biol. Chem. 275: 30287-30292.
Wimmer, F., T. Oberwinkler, B. Bisle, J. Tittor, and D. Oesterhelt. (2008). Identification of the arginine/ornithine antiporter ArcD from Halobacterium salinarum. FEBS Lett. 582: 3771-3775.